ERK1 activation
Signed pathway graph from Reactome. Organism: Homo sapiens.

- ATP activates or gives rise to (+) ADP; phospho-ERK-1:MEK1
- phospho-ERK-1 dimer is a complex of MAPK3
- phospho-ERK-1 dimer activates or gives rise to (+) phospho-ERK-1 dimer
- MEK1:ERK-1 is a complex of MAPK3, MAP2K1
- MEK1:ERK-1 activates or gives rise to (+) ADP; phospho-ERK-1:MEK1

Genes (2): MAP2K1, MAPK3